Reaction catalysed:
- 8-demethyl-8-(2-O-methyl-alpha-L-rhamnosyl)-tetracenomycin C + S-adenosyl-L-methionine = 8-demethyl-8-(2,3-di-O-methyl-alpha-L-rhamnosyl)-tetracenomycin C + S-adenosyl-L-homocysteine + H(+)
Rhea reactions: 8-demethyl-8-(2-O-methyl-alpha-L-rhamnosyl)-tetracenomycin C + S-adenosyl-L-methionine = 8-demethyl-8-(2,3-di-O-methyl-alpha-L-rhamnosyl)-tetracenomycin C + S-adenosyl-L-homocysteine + H(+) (RHEA:41544)
Cofactors recorded on its proteins: Mg(2+) (1)
Pathways recorded on its proteins:
- Antibiotic biosynthesis (1)

Swiss-Prot proteins (1 in 1 organisms):
- Streptomyces olivaceus: elmMII (Q9AJU1)

This is EC 2.1.1.306, 8-demethyl-8-(2-methoxy-alpha-L-rhamnosyl)-tetracenomycin-C 3'-O-methyltransferase.
Class: Transferases (EC 2.-.-.-) > Transferring one-carbon groups (EC 2.1.-.-) > Methyltransferases (EC 2.1.1.-)
Comments:
- The enzyme from the bacterium Streptomyces olivaceus is involved in the biosynthesis of the polyketide elloramycin.
